2-Oxopropanal (cpd00428) in ModelSEED biochemistry

formula C3H4O2, charge 0, mass 72.0; SMILES CC(=O)C=O; InChIKey AIJULSRZWUXGPQ-UHFFFAOYSA-N

Synonyms: 1,2-propanedione; 2-Ketopropionaldehyde; 2-oxo-propanal; 2-oxopropionaldehyde; CH3COCHO; Methylglyoxal; Pyruvaldehyde; Pyruvic aldehyde

KEGG C00546; MetaCyc METHYL-GLYOXAL; ChEBI 17158; BiGG mthgxl

Formed in:
- Glycerone-phosphate => Phosphate + 2-Oxopropanal (rxn00748, EC 4.2.3.3)
- NADP + L-Lactaldehyde <=> NADPH + H+ + 2-Oxopropanal (rxn01618, EC 1.1.1.283, 1.2.1.49)
- NAD + D-Lactaldehyde <=> NADH + H+ + 2-Oxopropanal (rxn01831, EC 1.1.1.21, 1.1.1.78)
- H2O + O2 + Aminoacetone => NH3 + H2O2 + 2-Oxopropanal (rxn01833, EC 1.4.3.21, 1.4.3.4)
- (R)-S-Lactoylglutathione <=> GSH + 2-Oxopropanal (rxn01834, EC 4.4.1.5)
- NAD + Lactaldehyde <=> NADH + H+ + 2-Oxopropanal (rxn01835, EC 1.1.1.21)
- NADP + Lactaldehyde <=> NADPH + H+ + 2-Oxopropanal (rxn04937, EC 1.1.1.283)
- O2 + Acetylacetone => Acetate + H+ + 2-Oxopropanal (rxn04964, EC 1.13.11.50)
- NAD + L-Lactaldehyde <=> NADH + H+ + 2-Oxopropanal (rxn15341, EC 1.1.1.21)
- NADP + D-Lactaldehyde <=> NADPH + H+ + 2-Oxopropanal (rxn15660, EC 1.1.1.283)
- NADP + Lactaldehydes <=> NADPH + H+ + 2-Oxopropanal (rxn16883, EC 1.1.1.283)
- enolaldehyde <=> 2-Oxopropanal (rxn20828)
- L-Lactaldehyde + Oxidized-Factor-F420 <=> 2-Oxopropanal + Reduced-Factor-F420 (rxn20835, EC 1.1.1.-, 1.1.98.5)
- 2-Oxopropanal [inside] <=> 2-Oxopropanal [outside] (rxn33744)
- NADP + (R)-1,2-Propanediol <=> NADPH + 3 H+ + 2-Oxopropanal (rxn36306, EC 1.1.1.71)
- NAD + (R)-1,2-Propanediol <=> NADH + 3 H+ + 2-Oxopropanal (rxn36307, EC 1.1.1.71)
- NADP + (S)-Propane-1,2-diol <=> NADPH + 3 H+ + 2-Oxopropanal (rxn36326, EC 1.1.1.71)
- NAD + (S)-Propane-1,2-diol <=> NADH + 3 H+ + 2-Oxopropanal (rxn36327, EC 1.1.1.71)
- O2 + Acetol + Reduced flavin <=> 2 H2O + H+ + 2-Oxopropanal + Flavin (rxn45194)
- N(2)-(1-hydroxy-2-oxopropyl)-dGTP => dGTP + 2-Oxopropanal (rxn54245)
- N(2)-(1-hydroxy-2-oxopropyl)-GTP => GTP + 2-Oxopropanal (rxn54247)
- N(2)-(1-hydroxy-2-oxopropyl)-GDP => GDP + 2-Oxopropanal (rxn54250)
- N(2)-(1-hydroxy-2-oxopropyl)-GMP => GMP + 2-Oxopropanal (rxn54251)
Consumed in:
- H2O + NAD + 2-Oxopropanal <=> NADH + Pyruvate + 2 H+ (rxn00149, EC 1.2.1.22, 1.2.1.23)
- H2O + NADP + 2-Oxopropanal <=> NADPH + Pyruvate + 2 H+ (rxn00150, EC 1.2.1.49)
- NADPH + H+ + 2-Oxopropanal <=> NADP + Acetol (rxn01832, EC 1.1.1.-)
- H2O + 2-Oxopropanal => H+ + D-Lactate (rxn08659, EC 4.2.1.130)
- 2-Oxopropanal + beta-D-Fructose 1,6-bisphosphate <=> Glyceraldehyde3-phosphate + 6-deoxy-5-ketofructose 1-phosphate (rxn20827, EC 2.2.1.-)
- 2-Oxopropanal + D-fructose-1-phosphate <=> D-Glyceraldehyde + 6-deoxy-5-ketofructose 1-phosphate (rxn23417, EC 2.2.1.-, 2.2.1.11)
- NADH + H+ + 2-Oxopropanal <=> NAD + Acetol (rxn26144, EC 1.1.1.-)
- H2O + NADP + 2-Oxopropanal <=> NADPH + D-Lactate (rxn36646, EC 1.2.1.5)
- H2O + NAD + 2-Oxopropanal <=> NADH + D-Lactate (rxn36647, EC 1.2.1.3, 1.2.1.5)
- H2O + NADP + 2-Oxopropanal <=> NADPH + L-Lactate (rxn36651, EC 1.2.1.5)
- H2O + NAD + 2-Oxopropanal <=> NADH + L-Lactate (rxn36652, EC 1.2.1.3, 1.2.1.5)
- D-fructose-1,6-bisphosphate + 2-Oxopropanal <=> Glyceraldehyde3-phosphate + 6-deoxy-5-ketofructose 1-phosphate (rxn39985, EC 2.2.1.11)
- 2-Oxopropanal + Protein-L-lysine <=> H+ + Protein-Lysine-Aminocarbinol (rxn41444)
- 2-Oxopropanal + Protein-L-Arginines <=> Protein-Arginine-Aminocarbinol (rxn43966)
- 2-Oxopropanal + PROT-CYS <=> Protein-Cysteine-Hemithioacetal (rxn45118)
- H2O + O2 + 2-Oxopropanal => Pyruvate + H2O2 + H+ (rxn47270)
- H2O + 2-Oxopropanal => H+ + 1,1-dihydroxypropan-2-one (rxn47452)
- H+ + Acetoacetate + 2-Oxopropanal <=> CO2 + 3-hydroxyhexane-2,5-dione (rxn53717)
- 2-Oxopropanal + L-Arginyl-protein <=> N(omega)-(1-hydroxy-2-oxopropyl)-L-arginyl-[protein] (rxn54236)
- 2-Oxopropanal + L-lysyl-[protein] <=> N(6)-(1-hydroxy-2-oxopropyl)-L-lysyl-[protein] (rxn54237)
- 2-Oxopropanal + L-cysteinyl-[protein] <=> S-(1-hydroxy-2-oxopropyl)-L-cysteinyl-[protein] (rxn54238)
- 2-Oxopropanal + a 2'-deoxyguanosine in DNA <=> an N(2)-(1-hydroxy-2-oxopropyl)-2'-deoxyguanosine in DNA (rxn54260)
- 2-Oxopropanal + a guanosine in RNA <=> an N(2)-(1-hydroxy-2-oxopropyl)-guanosine in RNA (rxn54263)
- 2-Oxopropanal + L-Arginyl-protein + L-cysteinyl-[protein] <=> 2 H2O + H+ + N(5)-[4-(S-L-cysteinyl-[protein])-5-methyl-1H-imidazol-2-yl]-L-ornithinyl-[protein] (rxn55006)
- 2-Oxopropanal + 4--1-D-Ribitylamino-5-aminouracil <=> H2O + 5-(2-oxopropylideneamino)-6-(D-ribitylamino)uracil (rxn55420)